The Drosophila Homologue of the Amyloid Precursor Protein Is a Conserved Modulator of Wnt PCP Signaling
The Drosophila Homologue of the Amyloid Precursor Protein Is a Conserved Modulator of Wnt PCP Signaling. Alessia Soldano, et al. PLoS Biol. 2013 May;11(5):e1001562. PMC3653798, F7

Schematic representation of the proposed model. APPL is a novel regulator of Wnt-PCP pathway. In the presence of Wnt signaling, Fz binds Dsh, which needs to be phosphorylated by Abelson kinase to correctly relocalize to the membrane. We propose that Appl is part of the membrane complex formed by the core PCP proteins Fz1 and Vang. In turn, Appl recruits Abelson kinase to the complex and positively modulates Dsh phosphorylation. The subsequent activation of the signaling is required for MB β-axon growth.

Text mining of the figure suggests these Drosophila melanogaster genes: Appl, Vang, Dab, dsh, Abl, Abi, Pcp
